One subsystem of iEcSMS35_1347, a genome-scale metabolic model of Escherichia coli SMS-3-5: 27 reactions and 34 genes.

- Trans-Aconitate <-> Cis-Aconitate in the cytosol. Aconitate isomerase (spontaneous) (EC 5.3.3.7), spontaneous (no gene).
- Trans-Aconitate + S-Adenosyl-L-methionine -> E-3-carboxy-2-pentenedioate 6-methyl ester + S-Adenosyl-L-homocysteine in the cytosol. Trans-aconitate methyltransferase (EC 2.1.1.144), encoded by tam.
- Applipoprotein + Phosphatidylethanolamine (dihexadecanoyl, n-C16:0) -> 2-Acyl-sn-glycero-3-phosphoethanolamine (n-C16:0) + Lipoprotein in the periplasm. Apolipoprotein N-acyltransferase (phosphatidylethanolamine, periplasm), encoded by lnt and lpp.
- Applipoprotein + Phosphatidylglycerol (dihexadecanoyl, n-C16:0) -> 2-Acyl-sn-glycero-3-phosphoglycerol (n-C16:0) + Lipoprotein in the periplasm. Apolipoprotein N-acyltransferase (phosphatidylglycerol, periplasm), encoded by lnt and lpp.
- 2 Hydrogen peroxide -> 2 H2O + O2 in the cytosol. Catalase (EC 1.11.1.21, 1.11.1.6), encoded by katE or katG. Closed in the default model.
- Choline + Nicotinamide adenine dinucleotide -> Betaine aldehyde + H+ + Nicotinamide adenine dinucleotide - reduced in the cytosol. Choline dehydrogenase (EC 1.1.1.1), encoded by betA.
- Betaine aldehyde + H2O + Nicotinamide adenine dinucleotide -> Glycine betaine + 2 H+ + Nicotinamide adenine dinucleotide - reduced in the cytosol. Betaine-aldehyde dehydrogenase (EC 1.2.1.8), encoded by betB.
- Betaine aldehyde + H2O + Nicotinamide adenine dinucleotide phosphate -> Glycine betaine + 2 H+ + Nicotinamide adenine dinucleotide phosphate - reduced in the cytosol. Betaine-aldehyde dehydrogenase (EC 1.2.1.8), encoded by betB.
- ATP + CO2 + Ammonium <-> ADP + Carbamoyl phosphate + 2 H+ in the cytosol. Carbamate kinase (EC 2.7.2.2), encoded by arcC or EcSMS35_0353 or EcSMS35_3007.
- Hydrogen cyanide + Thiosulfate -> H+ + Sulfite + Thiocyanate in the cytosol. Cyanide sulfurtransferase (EC 2.8.1.1), encoded by glpE.
- Periplasmic protein disulfide isomerase I (reduced) [periplasm] + Ubiquinone-8 [cytosol] -> Periplasmic protein disulfide isomerase I (oxidized) [periplasm] + Ubiquinol-8 [cytosol]. DsbA protein reoxidation reaction (aerobic), encoded by dsbA and dsbB.
- Periplasmic protein disulfide isomerase I (reduced) [periplasm] + Menaquinone 8 [cytosol] -> Periplasmic protein disulfide isomerase I (oxidized) [periplasm] + Menaquinol 8 [cytosol]. DsbA protein reoxidation reaction (anaerobic), encoded by dsbA and dsbB.
- Protein disulfide isomerase II (oxidized) + 2 Reduced glutathione -> Protein disulfide isomerase II (reduced) + Oxidized glutathione in the periplasm. DsbC:glutathione thiotransferase, encoded by dsbC.
- Fused thiol:disulfide interchange protein (oxidized) + Reduced thioredoxin -> Fused thiol:disulfide interchange protein (reduced) + Oxidized thioredoxin in the cytosol. DsbD reductase, encoded by (dsbD and EcSMS35_2735) or (dsbD and trx).
- Periplasmic disulfide isomerase/thiol-disulphide oxidase (oxidized) + 2 Reduced glutathione -> Periplasmic disulfide isomerase/thiol-disulphide oxidase (reduced) + Oxidized glutathione in the periplasm. DsbG:glutathione thiotransferase, encoded by dsbG.
- Oxalureate + Phosphate -> Carbamoyl phosphate + Oxamate in the cytosol. Oxamate transcarbamoylase (EC 2.1.3.5), no gene assigned.
- 2 Flavodoxin semi oxidized + Nicotinamide adenine dinucleotide phosphate - reduced -> 2 Flavodoxin reduced + H+ + Nicotinamide adenine dinucleotide phosphate in the cytosol. Flavodoxin reductase (NADPH), encoded by (fldA and fpr) or (fldB and fpr).
- Glutaredoxin (oxidized) + 2 Reduced glutathione -> Glutaredoxin (reduced) + Oxidized glutathione in the cytosol. Glutaredoxin reductase (EC 1.8.4.2), encoded by grxB or grxC or EcSMS35_1544 or grxA.
- 2 Reduced glutathione + Hydrogen peroxide -> Oxidized glutathione + 2 H2O in the cytosol. Glutathione peridoxase (EC 1.11.1.9), encoded by btuE.
- CO2 + H2O <-> H+ + Bicarbonate in the cytosol. HCO3 equilibration reaction (EC 4.2.1.1), encoded by can or cynT.
- H2O + Phosphonate -> Hydrogen + Phosphate in the periplasm. Phosphonate hydrogenase (periplasm), encoded by phoA.
- ATP + H2O + Selenide -> AMP + Phosphate + Selenophosphate in the cytosol. Selenophosphate synthase (EC 2.7.9.3), encoded by selD.
- 2 H+ + 2 Superoxide anion -> Hydrogen peroxide + O2 in the cytosol. Superoxide dismutase (EC 1.15.1.1), encoded by sodA or sodB. Closed in the default model.
- 2 H+ + 2 Superoxide anion -> Hydrogen peroxide + O2 in the periplasm. Superoxide dismutase (EC 1.15.1.1), encoded by sodC_1. Closed in the default model.
- Hydrogen peroxide + Reduced thioredoxin -> 2 H2O + Oxidized thioredoxin in the cytosol. Hydrogen peroxide reductase (thioredoxin) (EC 1.11.1.15, 1.11.1.16), encoded by (bcp and trx) or (bcp and EcSMS35_2735) or btuE.
- 2 H2O + O2 + Urate -> Allantoin + CO2 + Hydrogen peroxide in the cytosol. Uricase (EC 1.7.3.3), no gene assigned.
- Flavodoxin (oxidized) - obsolete + H+ + Nicotinamide adenine dinucleotide phosphate - reduced -> Flavodoxin (reduced) - obsolete + Nicotinamide adenine dinucleotide phosphate in the cytosol. Flavodoxin reductase (NADPH) (EC 1.19.1.1), encoded by (fldA and fpr) or (fldB and fpr).

Subsystem: Unassigned